Brief overview of the ABA pathway (inferred by KEGG, )
Transcriptional profiling in response to terminal drought stress reveals differential responses along the wheat genome. Alessio Aprile, et al. BMC Genomics. 2009;10:279-279. PMC2713995, F4

Brief overview of the ABA pathway (inferred by KEGG, []). On the left side the β-carotene biosynthesis steps. On the right the ABA-dedicated enzymatic reactions. Several probe sets related to ABA synthesis enzymes (PSY, LYC- β, β-OHase, NCED) were up-regulated by drought stress. Their expression levels based on array data are showed in the corresponding histograms. 2.5.1.32 = Phytoene synthase (PSY); 1.14.99.-= Phytoene desaturase (PDS); 1.14.99.30 = ζ-carotene desaturase (ZDS); 1.14.-.-= Lycopene β-cyclase (LYC-β); 1.14.13.- = β-carotene hydroxylase (β-OHase); 1.10.99.3 = Violaxanthin de-epoxidase (NPQ1); 1.14.13.90 = Zeaxanthin epoxidase (ZEP); 1.13.11.51 = 9-cis-epoxycarotenoid dioxygenase (NCED); 1.1.1.288 = xanthoxin dehydrogenase (ABA2); 1.2.3.14 = Abscisic aldehyde oxidase (AAO).
